Pathway figure: Relationships between mitochondrial and norepinephrine dysfunctions
Paper: Relationships between Mitochondrial Dysfunction and Neurotransmission Failure in Alzheimer’s Disease. Kan Yin Wong, et al. Aging Dis. 2020 Oct;11(5):1291-1316. PMC7505271, F4
Candidate Homo sapiens genes, from OCR of the figure and alias matching: C3, C9, DBH, ALDH2
Candidate Mus musculus genes, from OCR of the figure and alias matching: C3, C9, H20, Dbh, da, Aldh2, Maoa

Caption: Relationships between mitochondrial and norepinephrine dysfunctions. (1) NE deficiency leads to loss of its protective effects on postsynaptic neurons. Normally, β-AR activation leads to cAMP and pCREB production, reducing mitochondrial aggregation, fission, and membrane permeabilisation. These prevent mitochondrial morphology changes and mitochondrial-mediated caspases-activated apoptosis. (2) NE deficiency at presynaptic terminals lowers the level of glutathione and PPAR-γ activation, increasing O2•- via a receptor-independent pathway and predisposes to mtDNA damage. (3) DOPEGAL accumulates due to undermined ADH and ALDH2, generating both oxidative stress and mPTP opening. The mPTP opening facilitates release of pro-apoptotic cyt c and subsequent apoptosis. (4) Enhanced activity of MAO-A causes overproduction of H2O2 and along with oxidative stress from DOPEGAL stimulates mtDNA damage and ETC damage. (5) NE deficiency in cerebellum also causes mtDNA damage through the activation of NOX, CAMKII/PKCα signalling cascade, and ROS production. (6) Apoptosis of NE neurones at the locus coeruleus is associated with oxidative stress and mitochondrial-mediated caspases-dependent apoptosis due to Ca2+ influx upon neuronal activation, leading to reduced NE production. Arrows indicate stimulation, whereas a line with an end bar indicates inhibition. Dotted line represents a series of biochemical reactions. Abbreviations: ADH, alcohol dehydrogenase; ALDH 2, aldehyde dehydrogenase 2; C3, caspase3; C9, caspase 9; Ca, calcium ions; CAMKII/PKC, calmodulin-dependent protein kinase II/protein kinase C signalling cascade; cAMP, cyclic AMP; cyt c, cytochrome c; DA, dopamine; DBH, dopamine beta-hydroxylase; DOPEGAL, 3,4-dihydroxyphenylglycolaldehyde; ETC, electron transport chain; H2O2, hydrogen peroxide; MAO-A, monoamine oxidase A; MOPEGAL, 3-methoxy-4-hydroxyphenylglycolaldehyde; mPTP, mitochondrial permeability transitional pores; mtDNA, mitochondrial deoxyribonucleic acid; NE, norepinephrine; NET, norepinephrine transporter; NOX, NADPH oxidase; O2•-, superoxide radicals; OXPHOS, oxidative phosphorylation; pCREB, phosphorylated cyclic AMP response element binding; PPAR-γ, peroxisome proliferator-activated receptor gamma; ROS, reactive oxygen species; VMA, vanillylmandelic acid; β-AR, beta-2 adrenergic receptor.
